MIBiG BGC0000796: S-layer glycan

Organism: Paenibacillus alvei (NCBI taxon 44250)
Biosynthetic class: saccharide
Locus: HM011508.1
Annotation: completeness unknown, quality questionable.

Compounds
- S-layer glycan

Genes, in cluster order
- lanB (ADG29282.1; 190 aa, + strand): LanB. predicted role: biosynthetic; domains Lant_dehydr_C
- lanC (ADG29283.1; 449 aa, + strand): LanC. predicted role: biosynthetic; domains LANC_like
- wsfB (ADG29284.1; 781 aa, - strand): WsfB. predicted role: biosynthetic, additional; domains Wzy_C
- galE (ADG29285.1; 328 aa, - strand): putative UDP-glucose 4-epimerase. predicted role: biosynthetic, additional; domain order NAD_binding_4
- galU (ADG29286.1; 290 aa, + strand): putative UTP-glucose-1-phosphate uridylyltransferase. predicted role: biosynthetic, additional; domains NTP_transf_3, Glycos_transf_2
- wzm (ADG29287.1; 232 aa, + strand): putative ABC-transporter protein
- wzt (ADG29288.1; 434 aa, + strand): putative ATP-binding protein. predicted role: transport
- wsfA (ADG29289.1; 520 aa, + strand): putative asparagine synthase. predicted role: biosynthetic, additional; domains GATase_7, Asn_synthase
- tagD (ADG29290.1; 139 aa, + strand): putative glycerol-3-phosphate cytidyltransferase. predicted role: biosynthetic, additional; domains CTP_transf_like
- wsfC (ADG29291.1; 1260 aa, + strand): putative family 2 glycosyltransferase. predicted role: biosynthetic, additional; domains Glycos_transf_2
- wsfD (ADG29292.1; 457 aa, + strand): putative transmembrane protein
- wsfE (ADG29293.1; 364 aa, + strand): putative family 2 glycosyltransferase
- rmlA (ADG29294.1; 247 aa, + strand): putative glucose-1-phosphate thymidyltransferase. predicted role: biosynthetic, additional; domains NTP_transf_3; EC 2.7.7.24
- rmlC (ADG29295.1; 183 aa, + strand): putative dTDP-4-dehydrorhamnose 3,5-epimerase. predicted role: biosynthetic, additional; domains dTDP_sugar_isom; EC 5.1.3.13
- rmlB (ADG29296.1; 341 aa, + strand): putative dTDP-glucose 4,6-dehydratase. predicted role: biosynthetic, additional; domain order NAD_binding_4; EC 4.2.1.46
- rmlD (ADG29297.1; 286 aa, + strand): putative dTDP-4-dehydrorhamnose reductase. predicted role: biosynthetic, additional; domain order NAD_binding_4; EC 1.1.1.133
- wsfF (ADG29298.1; 314 aa, + strand): putative rhamnosyltransferase. predicted role: biosynthetic, additional; domains Glycos_transf_2
- wsfG (ADG29299.1; 299 aa, + strand): putative family 2 glycosyltransferase. predicted role: biosynthetic, additional; domains Glycos_transf_2
- wsfP (ACN92047.1; 468 aa, + strand): UDP-galactose-lipid carrier transferase. predicted role: biosynthetic, additional; domains Bac_transf
- wsfH (ADG29300.1; 336 aa, + strand): putative family 2 glycosyltransferase. predicted role: biosynthetic, additional; domains Glycos_transf_2
- pcrB (ADG29301.1; 240 aa, + strand): PcrB

References: PMID 19304819, PMID 20200052